MNXR145038: Glycogen phosphorylase

Reaction: D-glucopyranose 1-phosphate = Branching glycogen + phosphate
Not balanced or not checked.
Compounds:
- D-glucopyranose 1-phosphate (MNXM1364212; chebi:57629), C6H11O9P, charge -2, SMILES O=P([O-])([O-])OC1O[C@H](CO)[C@@H](O)[C@H](O)[C@H]1O
- Branching glycogen (MNXM8348; biggM:bglycogen), C24H42O21, charge 0, SMILES OCC1OC(OCC2OC(OC3C(CO)OC(O)C(O)C3O)C(O)C(O)C2OC2OC(CO)C(O)C(O)C2O)C(O)C(O)C1O
- phosphate (MNXM9; chebi:43474), HO4P, charge -2, SMILES [H]OP(=O)([O-])[O-]
EC numbers: 2.4.1.1 (glycogen phosphorylase)

The same reaction in each source database:
- BiGG GLCP2 (Glycogen phosphorylase): D-Glucose 1-phosphate = Branching glycogen + Phosphate
